BirA regulon
Pseudomonas stutzeri A1501, RegPrecise 3

Biological process: Biotin biosynthesis
Effector: Biotin
Regulator family: BirA
Regulator locus tag: PST_0763
Regulog: BirA - Pseudomonadaceae
Regulator type: Transcription factor
Regulation mode: repressor
Size: 6 genes in 2 operons
Method: comparative genomics reconstruction; positions are relative to the first gene's start codon

Regulated operons:
- bioB-bioF-bioH-bioC-bioD. Site: TTGTAAACC-(14)-GGTTGACAG at -104 (score 9). Genes: bioB (PST_3866): Biotin synthase (EC 2.8.1.6); bioF (PST_3865): 8-amino-7-oxononanoate synthase (EC 2.3.1.47); bioH (PST_3864): hypothetical protein; bioC (PST_3863): Biotin synthesis protein bioC; bioD (PST_3862): Dethiobiotin synthetase (EC 6.3.3.3).
- COG1040. Site: CTGTCAACC-(14)-GGTTTACAA at -21 (score 9). Genes: COG1040 (PST_3867): Competence protein F homolog, phosphoribosyltransferase domain; protein YhgH required for utilization of DNA as sole source of carbon and energy.
